Automatic matches of the figure's words to Drosophila melanogaster gene names (unchecked): gs, Galphao, Gbeta13F

Caption: The neurohormone bursicon acts on the Gs-coupled GPCR rickets expressed in wing cells. The GPCR activity leads to dissociation of the heterotrimeric Gs complex into GTP-loaded Gαs and free Gβγ-heterodimer. Gαs[GTP] activates the cAMP-PKA pathway to promote apoptosis. Gβγ, on the other hand, acts to induce the epithelial-mesenchymal transition. These two processes, acting in coordination, lead to post-eclosion wing expansion and solidification. Expression of the constitutively active Gαs or cholera toxin stimulates the Gαs-dependent branch in this signaling. Expression of Gαo inhibits this signaling through sequestration of the Gβγ-subunits.
Paper: Competing Activities of Heterotrimeric G Proteins in Drosophila Wing Maturation. Natalya Katanayeva, et al. PLoS One. 2010;5(8):e12331. PMC2925898, F7
Pathway figure: Competing Activities of Heterotrimeric G Proteins in Drosophila Wing Maturation
